flw (ZFIN:ZDB-GENE-070117-2054)
Organism: Danio rerio
Type: Gene Ontology causal activity model

Annotated activities:
- ZDB-GENE-070117-2054 acts causally upstream of or within central canal development [mutant phenotype: PMID 9007234]
- ZDB-GENE-070117-2054 acts causally upstream of or within inner ear development [mutant phenotype: PMID 9007234]
- ZDB-GENE-070117-2054 acts causally upstream of or within notochord development [mutant phenotype: PMID 9007234]